Expanding the Knowledge of the Molecular Effects and Therapeutic Potential of Incomptine A for the Treatment of Non-Hodgkin Lymphoma: In Vivo and Bioinformatics Studies, Part III
Expanding the Knowledge of the Molecular Effects and Therapeutic Potential of Incomptine A for the Treatment of Non-Hodgkin Lymphoma: In Vivo and Bioinformatics Studies, Part III. Normand García-Hernández, et al. Pharmaceuticals (Basel). 2025 Sep;18(9). PMC12472545, F10

Correlation between DEPs and pathways in KEGG analysis: (A) necroptosis; (B) cardiac muscle contraction and dilated cardiomyopathy

Candidate Homo sapiens genes, from OCR of the figure and alias matching: PYGM, MACROH2A1, H2AX, TOMT, AP2A1, TGFB1
Candidate Mus musculus genes, from OCR of the figure and alias matching: Pygm, Macroh2a1, H2ax, H4c17, Tomt, Ap2a1, Tgfb1
